Reaction: Apocytochrome c + Heme = Cytochrome c
Mass and charge balanced.

The same reaction in each source database:
- ModelSEED: Cytochrome c = Heme + Apocytochrome c
- ModelSEED: Heme + Apocytochrome c = Cytochrome c

Names: Cytochrome c apocytochrome-c-lyase; Holocytochrome-c apocytochrome-c-lyase; R02480; heme c ligase; heme c ligase (chloroplast); R_HEMELh; heme c ligase (mitochondria); R_HEMELm; holocytochrome-c synthase
EC numbers: 4.4.1.17 (holocytochrome-c synthase)
Source identifiers: ModelSEED rxn06171, ModelSEED rxn35397, ModelSEED rxn35398
MetaNetX MNXR144577
